MNXR204677: reaction in the MetaNetX namespace

Reaction: NADH + trans-Oct-2-enoyl-[acyl-carrier protein] = Octanoyl-ACP (n-C8:0ACP) + NAD(+)
Not balanced or not checked.
Compounds:
- NADH (MNXM10; chebi:57945), C21H27N7O14P2, charge -2, SMILES NC(=O)C1=CN([C@@H]2O[C@H](COP(=O)([O-])OP(=O)([O-])OC[C@H]3O[C@@H](N4C=NC5=C4N=CN=C5N)[C@H](O)[C@@H]3O)[C@@H](O)[C@H]2O)C=CC1
- trans-Oct-2-enoyl-[acyl-carrier protein] (MNXM1564111; vmhM:toct2eACP), C19H33N2O8PS*, charge -1, SMILES [*]OP(=O)([O-])OCC(C)(C)C(O)C(=O)NCCC(=O)NCCSC(=O)C=CCCCCC
- Octanoyl-ACP (n-C8:0ACP) (MNXM1564045; vmhM:ocACP), C19H35N2O8PS*, charge -1, SMILES [*]OP(=O)([O-])OCC(C)(C)C(O)C(=O)NCCC(=O)NCCSC(=O)CCCCCCC
- NAD(+) (MNXM8; chebi:57540), C21H26N7O14P2, charge -1, SMILES NC(=O)C1=CC=C[N+]([C@@H]2O[C@H](COP(=O)([O-])OP(=O)([O-])OC[C@H]3O[C@@H](N4C=NC5=C4N=CN=C5N)[C@H](O)[C@@H]3O)[C@@H](O)[C@H]2O)=C1

The same reaction in each source database:
- VMH EAR80x: h + Nicotinamide adenine dinucleotide - reduced + trans-Oct-2-enoyl-[acyl-carrier protein] => Nicotinamide adenine dinucleotide + Octanoyl-ACP (n-C8:0ACP)
